Ubiquitin E3 ligase (CUL3, KLHL25)
Homo sapiens, CORUM

Translation via eIF4E activity is controlled by a family of repressor proteins, termed 4E-binding proteins (E4-BPs). Ubiquitin E3 ligase (CUL3, KLHL25) complex plays a key role in ubiquitination and subsequent degradation of the hypophosphorylated 4E-BP1.

Functions: regulation of translation; cullin-RING ubiquitin ligase complex; proteasome-mediated ubiquitin-dependent protein catabolic process
Cell line: HEK293 cells
Purification: anti tag coimmunoprecipitation
Reference: PMID 22578813

Subunits (2):
- CUL3 (cullin 3): Cullin-3
- KLHL25 (kelch like family member 25): Kelch-like protein 25
